IGHA2
Organism: Homo sapiens
Identifier: P01877
Protein name: Immunoglobulin heavy constant alpha 2

Regulation collected from pathway and interaction resources:
1. STAT6 (Signal transducer and activator of transcription 6) regulates transcription of IGHA2 [PAZAR; PMID 21828071]

Intercellular roles and location: cell surface, ecm, extracellular, plasma membrane, secreted, transmembrane